Organism: Pyrococcus horikoshii (strain ATCC 700860 / DSM 12428 / JCM 9974 / NBRC 100139 / OT-3)

Member: Dolichyl-phosphooligosaccharide-protein glycotransferase 1, gene aglB1 (PH0242), UniProt O74088, EC 2.4.99.21
  an archaeal dolichyl phosphooligosaccharide + [protein]-L-asparagine = an archaeal dolichyl phosphate + a glycoprotein with the oligosaccharide chain attached by N-beta-D-glycosyl linkage to a protein L-asparagine.
  Cofactors: Mn(2+), Mg(2+)
  Location: Cell membrane; Multi-pass membrane protein
  Function: Oligosaccharyl transferase (OST) that catalyzes the initial transfer of a defined glycan (ManNAcXyl(2)GlcAMan(2)GalNAc in Pyrococcus) from the lipid carrier dolichol-monophosphate to an asparagine residue within an Asn-Xaa-Ser/Thr consensus motif in nascent polypeptide chains, the first step in protein N-glycosylation.
  Evidence for the pathway: by similarity
Member: Dolichyl-phosphooligosaccharide-protein glycotransferase 2, gene aglB2 (PH1271), UniProt O58981, EC 2.4.99.21
  an archaeal dolichyl phosphooligosaccharide + [protein]-L-asparagine = an archaeal dolichyl phosphate + a glycoprotein with the oligosaccharide chain attached by N-beta-D-glycosyl linkage to a protein L-asparagine.
  Cofactors: Mn(2+), Mg(2+)
  Location: Cell membrane; Multi-pass membrane protein
  Function: Oligosaccharyl transferase (OST) that catalyzes the initial transfer of a defined glycan (ManNAcXyl(2)GlcAMan(2)GalNAc in Pyrococcus) from the lipid carrier dolichol-monophosphate to an asparagine residue within an Asn-Xaa-Ser/Thr consensus motif in nascent polypeptide chains, the first step in protein N-glycosylation.
  Evidence for the pathway: by similarity

Pathway: protein glycosylation (protein modification) in Pyrococcus horikoshii (strain ATCC 700860 / DSM 12428 / JCM 9974 / NBRC 100139 / OT-3).
